Nitrogen metabolism in Papiliotrema laurentii
Subsystem of papla-GEM, a genome-scale metabolic model of Papiliotrema laurentii. It holds 4 reactions and 4 genes.

- H2O + L-glutamate + NAD => 2-oxoglutarate + ammonium + H+ + NADH in the cytoplasm. glutamate dehydrogenase (NAD) (EC 1.4.1.2), encoded by PAPLA_02490.
- 2-oxoglutarate + ammonium + H+ + NADPH => H2O + L-glutamate + NADP(+) in the cytoplasm. glutamate dehydrogenase (NADP) (EC 1.4.1.4), encoded by PAPLA_00639.
- ammonium + ATP + L-glutamate => ADP + H+ + L-glutamine + phosphate in the cytoplasm. glutamine synthetase (EC 6.3.1.2), encoded by PAPLA_01645.
- 2-oxoglutarate + H+ + L-glutamine + NADH => 2 L-glutamate + NAD in the cytoplasm. glutamate synthase (NADH2) (EC 1.4.1.14), encoded by PAPLA_01292.

Genes: PAPLA_02490, PAPLA_00639, PAPLA_01292, PAPLA_01645